C1x-C8x:*-*:C5x+N1x-C8y+N5x; C5x-C8y:O5x+*-*+N1a:C1x+N2x-C8x+N4x
KEGG reaction class RC01207 (atom-type changes at the reaction centre, the different atoms and the matched atoms)

Substrate-product pairs:
5-Aminoimidazole / Imidazolone

Reactions:
5-Aminoimidazole + H2O <=> Imidazolone + Ammonia (R04731)

Pathways:
Purine metabolism (rn00230)
Metabolic pathways (rn01100)
